Organism: Rattus norvegicus
Source: PhosphoSitePlus regulatory sites

Modified sites with a known effect (1):
- T57 phosphorylation: RAGETRFtDTRKDEQ | domain GTP_EFTU | function: activity, inhibited | note: Phosphorylation of T56 correlates with inhibition of protein synthesis. | PMID 12194824

Protein: Eef2 (eukaryotic translation elongation factor 2)
Protein type: Translation; Translation elongation
UniProt: P05197
